YNCG0037W (SGD:S000006756)
GO-CAM causal activity model. Organism: Saccharomyces cerevisiae S288C.

Annotated activities:
- YNCG0037W acts in translational elongation [PMID 9023104]
- YNCG0037W has triplet codon-amino acid adaptor activity [PMID 9023104]
Other statements:
- YNCG0037W (located in cytosol) [PMID 9023104]